Left side:
- (2S,9S)-annullatin H: CHEBI:195223; formula C17H26O4, charge 0; SMILES CCCC[C@H](O)c1ccc2c(c1CO)O[C@H](C(C)(C)O)C2
- 2 x A [hydrogen acceptor]: CHEBI:13193; formula R, charge 0; SMILES *
Right side:
- (2S,9S)-annullatin D: CHEBI:195224; formula C17H22O4, charge 0; SMILES CCCC[C@@H]1OC(=O)c2c1ccc1c2O[C@H](C(C)(C)O)C1
- 2 x AH2 [hydrogen donor]: CHEBI:17499; formula H2R, charge 0; SMILES [H]*[H]
Reaction SMILES (left to right): CCCC[C@H](O)C1=C(CO)C2=C(C=C1)C[C@@H](C(C)(C)O)O2.*.*>>CCCC[C@@H]1OC(=O)C2=C1C=CC1=C2O[C@H](C(C)(C)O)C1.[H]*[H].[H]*[H]
Status: approved, chemically balanced.

Enzymes curated in Swiss-Prot (1 proteins, 1 organisms):
- Penicillium roqueforti (strain FM164): anuG, FAD-linked oxidoreductase anuG (W6QEK0; physiological direction left-to-right; experimental; PMID:35939524)

Literature: PMID:37108913, PMID:35939524

These participants make up RHEA:76435: (2S,9S)-annullatin H + 2 A = (2S,9S)-annullatin D + 2 AH2
